Reaction: Trans-3-Cis-8,11,14-Eicosatetraenoyl Coenzyme A (MNXM1092059) = (2E,8Z,11Z,14Z)-eicosatetraenoyl-CoA (MNXM165187)
Mass and charge balanced.
Compounds:
- Trans-3-Cis-8,11,14-Eicosatetraenoyl Coenzyme A (MNXM1092059; biggM:CE5116), C41H62N7O17P3S, charge -4, SMILES CCCCC/C=C\C/C=C\C/C=C\CCCC/C=C/C(=O)SCCNC(=O)CCNC(=O)C(O)C(C)(C)COP(=O)([O-])OP(=O)([O-])OCC1O[C@H](N2C=NC3=C2N=CN=C3N)C(O)C1OP(=O)([O-])[O-]
- (2E,8Z,11Z,14Z)-eicosatetraenoyl-CoA (MNXM165187; chebi:76412), C41H62N7O17P3S, charge -4, SMILES CCCCC/C=C\C/C=C\C/C=C\CCCC/C=C/C(=O)SCCNC(=O)CCNC(=O)[C@H](O)C(C)(C)COP(=O)([O-])OP(=O)([O-])OC[C@H]1O[C@@H](N2C=NC3=C2N=CN=C3N)[C@H](O)[C@@H]1OP(=O)([O-])[O-]

The same reaction in each source database:
- BiGG: Trans-2-cis,cis,cis-8,11,14-eicosatetraenoyl-CoA = Trans-3-Cis-8,11,14-Eicosatetraenoyl Coenzyme A
- BiGG: Trans-3-Cis-8,11,14-Eicosatetraenoyl Coenzyme A = Trans-2-cis,cis,cis-8,11,14-eicosatetraenoyl-CoA

Names: Dodecenoyl Coenzyme A Isomerase

Source identifiers: BiGG HMR_3447, BiGG RE3002X
MetaNetX MNXR158706
